# B4galt6 (Beta-1,4-galactosyltransferase 6, Q9WVK5), Mus musculus

Lipid metabolism enzyme curated in SwissLipids (SLP:000001927). Curated reactions: 1.

- UDP-alpha-D-galactose + Glucosyl ceramide (d18:1(4E)) => UDP + H+ + Lactosyl ceramide (d18:1(4E)) [RHEA:31496]